4,6-dimorpholino-N-(4-nitrophenyl)-1,3,5-triazin-2-amine
Rattus norvegicus, Comparative Toxicogenomics Database, MeSH C577756

Interactions in context:
- 4,6-dimorpholino-N-(4-nitrophenyl)-1,3,5-triazin-2-amine inhibits the reaction [dehydroandrographolide inhibits the reaction [Doxorubicin results in increased expression of BAX protein]] (PMID 38964637)
- 4,6-dimorpholino-N-(4-nitrophenyl)-1,3,5-triazin-2-amine inhibits the reaction [dehydroandrographolide inhibits the reaction [Doxorubicin results in decreased expression of BCL2 protein]] (PMID 38964637)
- 4,6-dimorpholino-N-(4-nitrophenyl)-1,3,5-triazin-2-amine inhibits the reaction [dehydroandrographolide inhibits the reaction [Doxorubicin results in decreased activity of CTSB protein]] (PMID 38964637)
- 4,6-dimorpholino-N-(4-nitrophenyl)-1,3,5-triazin-2-amine inhibits the reaction [Diethylhexyl Phthalate results in increased secretion of IL6 protein] (PMID 35460826)
- 4,6-dimorpholino-N-(4-nitrophenyl)-1,3,5-triazin-2-amine inhibits the reaction [Diethylhexyl Phthalate results in decreased expression of INSR mRNA] (PMID 35460826)
- 4,6-dimorpholino-N-(4-nitrophenyl)-1,3,5-triazin-2-amine inhibits the reaction [Diethylhexyl Phthalate results in decreased expression of INSR protein] (PMID 35460826)
- 4,6-dimorpholino-N-(4-nitrophenyl)-1,3,5-triazin-2-amine inhibits the reaction [dehydroandrographolide inhibits the reaction [Doxorubicin results in increased lipidation of MAP1LC3B protein]] (PMID 38964637)
- 4,6-dimorpholino-N-(4-nitrophenyl)-1,3,5-triazin-2-amine inhibits the reaction [dehydroandrographolide inhibits the reaction [Doxorubicin results in increased phosphorylation of MTOR protein]] (PMID 38964637)
- 4,6-dimorpholino-N-(4-nitrophenyl)-1,3,5-triazin-2-amine inhibits the reaction [Diethylhexyl Phthalate results in decreased expression of MTOR mRNA] (PMID 35460826)
- 4,6-dimorpholino-N-(4-nitrophenyl)-1,3,5-triazin-2-amine inhibits the reaction [Diethylhexyl Phthalate results in decreased expression of MTOR protein] (PMID 35460826)
- 4,6-dimorpholino-N-(4-nitrophenyl)-1,3,5-triazin-2-amine inhibits the reaction [Diethylhexyl Phthalate results in increased expression of NLRP3 mRNA] (PMID 35460826)
- 4,6-dimorpholino-N-(4-nitrophenyl)-1,3,5-triazin-2-amine inhibits the reaction [Diethylhexyl Phthalate results in increased expression of NLRP3 protein] (PMID 35460826)
- 4,6-dimorpholino-N-(4-nitrophenyl)-1,3,5-triazin-2-amine inhibits the reaction [dehydroandrographolide inhibits the reaction [Doxorubicin results in increased phosphorylation of RPS6KB1 protein]] (PMID 38964637)
- 4,6-dimorpholino-N-(4-nitrophenyl)-1,3,5-triazin-2-amine inhibits the reaction [Diethylhexyl Phthalate results in decreased expression of SLC2A4 mRNA] (PMID 35460826)
- 4,6-dimorpholino-N-(4-nitrophenyl)-1,3,5-triazin-2-amine inhibits the reaction [Diethylhexyl Phthalate results in decreased expression of SLC2A4 protein] (PMID 35460826)
- 4,6-dimorpholino-N-(4-nitrophenyl)-1,3,5-triazin-2-amine inhibits the reaction [dehydroandrographolide inhibits the reaction [Doxorubicin results in increased expression of SQSTM1 protein]] (PMID 38964637)
- 4,6-dimorpholino-N-(4-nitrophenyl)-1,3,5-triazin-2-amine inhibits the reaction [dehydroandrographolide inhibits the reaction [Doxorubicin affects the localization of TFEB protein]] (PMID 38964637)
- 4,6-dimorpholino-N-(4-nitrophenyl)-1,3,5-triazin-2-amine inhibits the reaction [Diethylhexyl Phthalate results in increased secretion of TNF protein] (PMID 35460826)
- 4,6-dimorpholino-N-(4-nitrophenyl)-1,3,5-triazin-2-amine inhibits the reaction [Diethylhexyl Phthalate results in increased expression of TXNIP mRNA] (PMID 35460826)
- 4,6-dimorpholino-N-(4-nitrophenyl)-1,3,5-triazin-2-amine inhibits the reaction [Diethylhexyl Phthalate results in increased expression of TXNIP protein] (PMID 35460826)

Effects on cell and tissue processes:
- 4,6-dimorpholino-N-(4-nitrophenyl)-1,3,5-triazin-2-amine inhibits the reaction [dehydroandrographolide inhibits the reaction [Doxorubicin results in increased autolysosome]], in Myocytes, Cardiac, Cell Line (PMID 38964637)
- 4,6-dimorpholino-N-(4-nitrophenyl)-1,3,5-triazin-2-amine inhibits the reaction [dehydroandrographolide inhibits the reaction [Doxorubicin results in increased autophagosome]], in Myocytes, Cardiac, Cell Line (PMID 38964637)
- 4,6-dimorpholino-N-(4-nitrophenyl)-1,3,5-triazin-2-amine inhibits the reaction [Diethylhexyl Phthalate results in increased glutathione metabolic process], in Hepatocytes, Cell Line (PMID 35460826)
- 4,6-dimorpholino-N-(4-nitrophenyl)-1,3,5-triazin-2-amine inhibits the reaction [[Diethylhexyl Phthalate results in increased glutathione metabolic process] which results in decreased abundance of Glutathione], in Hepatocytes, Cell Line (PMID 35460826)
- 4,6-dimorpholino-N-(4-nitrophenyl)-1,3,5-triazin-2-amine inhibits the reaction [Diethylhexyl Phthalate results in decreased insulin receptor signaling pathway via phosphatidylinositol 3-kinase], in Hepatocytes, Cell Line (PMID 35460826)
- 4,6-dimorpholino-N-(4-nitrophenyl)-1,3,5-triazin-2-amine inhibits the reaction [Diethylhexyl Phthalate results in increased lipid oxidation], in Hepatocytes, Cell Line (PMID 35460826)
- 4,6-dimorpholino-N-(4-nitrophenyl)-1,3,5-triazin-2-amine inhibits the reaction [[Diethylhexyl Phthalate results in increased lipid oxidation] which results in increased abundance of Malondialdehyde], in Hepatocytes, Cell Line (PMID 35460826)
- 4,6-dimorpholino-N-(4-nitrophenyl)-1,3,5-triazin-2-amine inhibits the reaction [Diethylhexyl Phthalate results in increased negative regulation of glutathione peroxidase activity], in Hepatocytes, Cell Line (PMID 35460826)
- 4,6-dimorpholino-N-(4-nitrophenyl)-1,3,5-triazin-2-amine inhibits the reaction [Diethylhexyl Phthalate results in increased negative regulation of protein kinase B signaling], in Hepatocytes, Cell Line (PMID 35460826)
- 4,6-dimorpholino-N-(4-nitrophenyl)-1,3,5-triazin-2-amine inhibits the reaction [Diethylhexyl Phthalate results in increased negative regulation of superoxide dismutase activity], in Hepatocytes, Cell Line (PMID 35460826)
- 4,6-dimorpholino-N-(4-nitrophenyl)-1,3,5-triazin-2-amine inhibits the reaction [dehydroandrographolide inhibits the reaction [[Doxorubicin affects protein import into nucleus] which results in decreased import of TFEB protein]], in Myocytes, Cardiac, Cell Line (PMID 38964637)
